Mechanisms by which E2 treatment attenuates the pro-inflammatory (e.g
Estrogen and Mechanisms of Vascular Protection. Dongqi Xing, et al. Arterioscler Thromb Vasc Biol. ;29(3):289-295. PMC2700771, Figure 2

Mechanisms by which E2 treatment attenuates the pro-inflammatory (e.g. TNF-α)-stimulated IκBα/NFκB signaling pathway. E2 inhibits the expression of the pro-inflammatory mediator TNF-α (A) and increases the expression of IκBα (B). E2 can also inhibit IKK-mediated phosphorylation (C) and degradation (D) of IκBα. At the transcriptional level, E2-induced activation of estrogen receptor (ER) inhibits NFκB-induced transcription of chemokines/cytokines (E) and can inhibit the ability of NFκB to bind to DNA (F). E2 has also been shown to block JNK induced TNF-α production (G). ⊥- indicates inhibitory effects; ↑ - indicates stimulatory effects.

Text mining of the figure suggests these Homo sapiens genes: IKBKB, CHUK, TNF, MAPK9, MAPK8, IKBKG, MAPK10
